Map2k5-Map3k3 complex
Mus musculus, CORUM

Functions: intracellular signal transduction; signaling
Purification: coimmunoprecipitation
Reference: PMID 12912994

Subunits (2):
- Map2k5 (mitogen-activated protein kinase kinase 5): Dual specificity mitogen-activated protein kinase kinase 5
- Map3k3 (mitogen-activated protein kinase kinase kinase 3): Mitogen-activated protein kinase kinase kinase 3
